Automatic matches of the figure's words to Homo sapiens gene names (unchecked): ENG, DSP, AKT1, ANGPTL4, FLT1, THBS4

Caption: The working model showing a positive role of DSP in the migration and endothelial differentiation of DPSCs through DSPaa34–50–ENGZP association and subsequent activation of AKT1 signaling pathway. DSP, dentin sialoprotein; DPSC, dental pulp stem cell; ENG, endoglin
Paper: Dentin sialoprotein promotes endothelial differentiation of dental pulp stem cells through DSPaa34–50–endoglin–AKT1 axis. Ximin Xu, et al. J Biol Chem. 2025 Apr;301(4). PMC11997338, F9
Pathway figure: Working model showing a positive role of DSP in the migration and endothelial differentiation of DPSCs through DSPaa34–50–ENGZP association and subsequent activation of AKT1 signaling pathway
